Regulon: YrkD regulon
Species: Bacillus pumilus SAFR-032
Database: RegPrecise 3
Biological process: Multidrug resistance
Regulator family: CsoR
Regulator locus tag: BPUM_0189
Regulog: YrkD - Bacillales
Regulator type: Transcription factor
Regulation mode: repressor
Size: 7 genes in 2 operons
Method: comparative genomics reconstruction; positions are relative to the first gene's start codon

Regulated operons:
- yrkD. Site: ATACCGCTTAGGGTAT at -46 (score 5.2). Genes: yrkD (BPUM_0189): Transcriptional regulator, RcnR family.
- yrkE-BPUM_0191-yrkF-yrkH-yrkI-yrkJ. Sites: ATACCCTTACCGGTAT at -75 (score 5.6); ATACCCCCATAGGTAA at -35 (score 5). Genes: yrkE (BPUM_0190): Putative sulfur reduction protein; BPUM_0191: Rhodanese-like domain protein; yrkF (BPUM_0192): Rhodanese-like domain protein; yrkH (BPUM_0193): Zn-dependent hydroxyacylglutathione hydrolase / Rhodanese-like domain protein; yrkI (BPUM_0194): Rhodanese-like domain protein; yrkJ (BPUM_0195): Predicted permease.
